MNXR119647: reaction in the MetaNetX namespace

Reaction: (-)-dehydrodiconiferyl alcohol + NAD(+) = NADH + (-)-dehydrodiconiferyl aldehyde + H(+)
Mass and charge balanced.
Compounds:
- (-)-dehydrodiconiferyl alcohol (MNXM100889; chebi:70467), C20H22O6, charge 0, SMILES COC1=CC([C@@H]2OC3=C(OC)C=C(/C=C/CO)C=C3[C@H]2CO)=CC=C1O
- NAD(+) (MNXM8; chebi:57540), C21H26N7O14P2, charge -1, SMILES NC(=O)C1=CC=C[N+]([C@@H]2O[C@H](COP(=O)([O-])OP(=O)([O-])OC[C@H]3O[C@@H](N4C=NC5=C4N=CN=C5N)[C@H](O)[C@@H]3O)[C@@H](O)[C@H]2O)=C1
- NADH (MNXM10; chebi:57945), C21H27N7O14P2, charge -2, SMILES NC(=O)C1=CN([C@@H]2O[C@H](COP(=O)([O-])OP(=O)([O-])OC[C@H]3O[C@@H](N4C=NC5=C4N=CN=C5N)[C@H](O)[C@@H]3O)[C@@H](O)[C@H]2O)C=CC1
- (-)-dehydrodiconiferyl aldehyde (MNXM147623; metacycM:CPD-17076), C20H20O6, charge 0, SMILES COC1=CC([C@@H]2OC3=C(C=C(/C=C/C=O)C=C3OC)[C@H]2CO)=CC=C1O
- H(+) (MNXM1; mnx:PROTON), H, charge 1, SMILES [H+]
EC numbers: 1.1.1

The same reaction in each source database:
- MetaCyc RXN-15818: (-)-dehydrodiconiferyl alcohol + NAD+ => (-)-dehydrodiconiferyl aldehyde + NADH + H+
- ModelSEED rxn44113: NAD + (-)-DCA = NADH + H+ + (-)-DCA-L
